Organism: Homo sapiens

Regulation collected from pathway and interaction resources:
- FOXP3 (Forkhead box protein P3) regulates transcription of [this gene product] [HTRIdb; PMID 20554955]

Intercellular roles and location: extracellular, intracellular, transmembrane

Target: B4GALNT3
Identifier: Q6L9W6
Protein name: Beta-1,4-N-acetylgalactosaminyltransferase 3